Modified lipid metabolism and cytosolic phospholipase A2 activation in mesangial cells under pro-inflammatory conditions
Modified lipid metabolism and cytosolic phospholipase A2 activation in mesangial cells under pro-inflammatory conditions. Roberto Boi, et al. Sci Rep. 2022;12:7322. PMC9072365, F8

Signaling pathway overview. Hyperglycemia stimulates mesangial production of IL-1β which activates PDGF-BB secretion. In turn, PDGF-BB promotes IL-1β secretion, sustaining and boosting the pathway activation. IL-1β and PDGF-BB stimulation give rise to the production of phosphorylated sphingoid bases, activating COX-2 transcription. At the same time, IL-1β and PDGF-BB stimulate cPLA2 activation. Arachidonic acid (AA) released by cPLA2 is converted into prostanoids by COX-2 and downstream enzymes. The other product of cPLA2, lysophosphatidylcholine (LPC), is converted into lysophosphatidic acid (LPA) by autotaxin. Thus, hyperglycemia triggered the activation of an interplay between IL-1β and PDGF-BB which stimulates the secretion of lipid hormones (prostanoids PGE2, PGI2, but also lysophosphatidic acid) with hemodynamic, proliferative, and migratory effects at glomerular level. Inhibition of the cPLA2 reaction with AACOCF3 blocks the supply of AA for the COX-2 reaction, thus resolving the inflammatory stimulus. In addition, LPC is not produced, and this blocks the supply for the autotaxin reaction and LPA mediated proliferative response.
